Curated chemical-gene interactions, Comparative Toxicogenomics Database
Organism: Rattus norvegicus

The compound affects the expression of protein:
- Il1b, Il6, Tnf (PMID 24871567)

The compound analog results in increased expression of mRNA:
- Bax, Casp3 (PMID 20564462)

The compound analog results in decreased expression of mRNA:
- Bcl2 (PMID 20564462)

The compound analog results in increased activity of protein:
- Casp3 (PMID 20564462)

The compound affects the activity of protein:
- Ptgs2 (PMID 15240993)

Interactions in context:
- [the compound analog co-treated with bisperoxovanadium analog] inhibits the reaction [TGFB1 protein results in increased expression of ACTA2 protein] (PMID 27818223)
- the compound analog inhibits the reaction [Carbon Tetrachloride results in increased expression of ACTA2 mRNA] (PMID 27818223)
- the compound analog inhibits the reaction [TGFB1 protein results in increased expression of ACTA2 mRNA] (PMID 27818223)
- the compound analog inhibits the reaction [TGFB1 protein results in increased expression of ACTA2 protein] (PMID 27818223)
- PTEN protein promotes the reaction [the compound analog inhibits the reaction [TGFB1 protein results in increased expression of ACTA2 mRNA]] (PMID 27818223)
- the compound inhibits the reaction [Trinitrobenzenesulfonic Acid results in increased expression of AGER protein] (PMID 33522063)
- the compound affects the reaction [Hydrogen Peroxide results in increased phosphorylation of AKT1 protein] (PMID 19222219)
- the compound inhibits the reaction [[Streptozocin co-treated with Dietary Fats] results in increased expression of ALB protein] (PMID 34922902)
- the compound inhibits the reaction [Doxorubicin results in decreased expression of ATG5 mRNA] (PMID 34933056)
- the compound inhibits the reaction [Cadmium Chloride results in increased expression of BAX protein] (PMID 27803291)
- the compound inhibits the reaction [Cadmium Chloride results in decreased expression of BCL2 protein] (PMID 27803291)
- the compound inhibits the reaction [Doxorubicin results in decreased expression of BECN1 mRNA] (PMID 34933056)
- the compound inhibits the reaction [Cadmium Chloride results in increased expression of CASP3 protein] (PMID 27803291)
- the compound inhibits the reaction [Hydrogen Peroxide results in increased activity of CASP3 protein] (PMID 19222219)
- the compound inhibits the reaction [Cadmium Chloride results in increased expression of CASP9 protein] (PMID 27803291)
- the compound inhibits the reaction [1,2-Dimethylhydrazine results in decreased activity of CAT protein] (PMID 19497424)
- the compound inhibits the reaction [Cadmium Chloride results in decreased activity of CAT protein] (PMID 21134734)
- the compound inhibits the reaction [Hydrogen Peroxide results in decreased activity of CAT protein] (PMID 19222219)
- the compound inhibits the reaction [[Streptozocin co-treated with Dietary Fats] results in decreased expression of CAT protein] (PMID 34922902)
- the compound analog inhibits the reaction [Carbon Tetrachloride results in increased expression of CCND1 protein] (PMID 27818223)
- the compound analog inhibits the reaction [TGFB1 protein results in increased expression of CCND1 protein] (PMID 27818223)
- [the compound analog co-treated with bisperoxovanadium analog] inhibits the reaction [TGFB1 protein results in increased expression of COL1A1 protein] (PMID 27818223)
- the compound analog inhibits the reaction [Carbon Tetrachloride results in increased expression of COL1A1 mRNA] (PMID 27818223)
- the compound analog inhibits the reaction [TGFB1 protein results in increased expression of COL1A1 mRNA] (PMID 27818223)
- the compound analog inhibits the reaction [TGFB1 protein results in increased expression of COL1A1 protein] (PMID 27818223)
- the compound inhibits the reaction [1,2-Dimethylhydrazine results in increased activity of CYB5A protein] (PMID 19497424)
- the compound inhibits the reaction [Cadmium Chloride results in increased expression of CYCS protein] (PMID 27803291)
- the compound inhibits the reaction [1,2-Dimethylhydrazine results in increased activity of CYP2E1 protein] (PMID 19497424)
- the compound inhibits the reaction [Doxorubicin results in decreased expression of DAZL mRNA] (PMID 34933056)
- the compound inhibits the reaction [Doxorubicin results in increased expression of DNM1L mRNA] (PMID 34933056)
- the compound inhibits the reaction [Doxorubicin results in increased expression of DNM1L protein] (PMID 34933056)
- the compound inhibits the reaction [Cadmium Chloride results in decreased activity of G6PD protein] (PMID 21134734)
- the compound inhibits the reaction [[Streptozocin co-treated with Dietary Fats] results in increased expression of GSK3B protein] (PMID 34922902)
- the compound inhibits the reaction [1,2-Dimethylhydrazine results in decreased activity of GSR protein] (PMID 35567572)
- the compound inhibits the reaction [Cadmium Chloride results in decreased activity of GSR protein] (PMID 21134734)
- the compound inhibits the reaction [Trinitrobenzenesulfonic Acid results in increased expression of ICAM1 protein] (PMID 33522063)
- the compound inhibits the reaction [1,2-Dimethylhydrazine results in increased expression of IL6 protein] (PMID 35567572)
- the compound inhibits the reaction [[Streptozocin co-treated with Dietary Fats] results in increased expression of IL6 protein] (PMID 34922902)
- the compound inhibits the reaction [Trinitrobenzenesulfonic Acid results in increased expression of IL6 protein] (PMID 33522063)
- the compound inhibits the reaction [Trinitrobenzenesulfonic Acid results in increased phosphorylation of JAK2 protein] (PMID 33522063)
- the compound inhibits the reaction [Hydrogen Peroxide results in increased phosphorylation of MAPK8 protein] (PMID 19222219)
- the compound inhibits the reaction [Doxorubicin results in decreased expression of MIR150 mRNA] (PMID 34933056)
- the compound inhibits the reaction [Doxorubicin results in decreased expression of MIR181B2 mRNA] (PMID 34933056)
- the compound inhibits the reaction [Trinitrobenzenesulfonic Acid results in increased activity of MPO protein] (PMID 33522063)
- the compound inhibits the reaction [Doxorubicin results in increased expression of MTOR mRNA] (PMID 34933056)
- the compound inhibits the reaction [Doxorubicin results in increased expression of MTOR protein] (PMID 34933056)
- the compound analog inhibits the reaction [Carbon Tetrachloride results in increased expression of MYC protein] (PMID 27818223)
- the compound analog inhibits the reaction [TGFB1 protein results in increased expression of MYC protein] (PMID 27818223)
- the compound inhibits the reaction [1,2-Dimethylhydrazine results in increased expression of NOS2 protein] (PMID 35567572)
- the compound inhibits the reaction [1,2-Dimethylhydrazine results in decreased activity of NQO1 protein] (PMID 19497424)
- the compound inhibits the reaction [Doxorubicin results in decreased expression of PCNA mRNA] (PMID 34933056)
- the compound inhibits the reaction [1,2-Dimethylhydrazine results in increased activity of POR protein] (PMID 19497424)
- the compound analog inhibits the reaction [bisperoxovanadium analog promotes the reaction [TGFB1 protein results in decreased expression of PTEN protein]] (PMID 27818223)
- the compound analog inhibits the reaction [Carbon Tetrachloride results in decreased expression of PTEN mRNA] (PMID 27818223)
- the compound analog inhibits the reaction [Carbon Tetrachloride results in decreased expression of PTEN protein] (PMID 27818223)
- the compound analog inhibits the reaction [TGFB1 protein results in decreased expression of PTEN mRNA] (PMID 27818223)
- the compound analog inhibits the reaction [TGFB1 protein results in decreased expression of PTEN protein] (PMID 27818223)
- the compound inhibits the reaction [1,2-Dimethylhydrazine results in increased expression of PTGS2 protein] (PMID 35567572)
- the compound inhibits the reaction [1,2-Dimethylhydrazine results in increased expression of RELA protein] (PMID 35567572)
- [the compound results in decreased activity of SLC16A1 protein] which results in decreased uptake of Sodium Oxybate (PMID 17108059)
- the compound inhibits the reaction [Trinitrobenzenesulfonic Acid results in decreased expression of SOCS3 protein] (PMID 33522063)
- the compound inhibits the reaction [Trinitrobenzenesulfonic Acid results in increased phosphorylation of STAT3 protein] (PMID 33522063)
- the compound inhibits the reaction [[Streptozocin co-treated with Dietary Fats] results in increased expression of TGFB1 protein] (PMID 34922902)
- the compound inhibits the reaction [1,2-Dimethylhydrazine results in increased expression of TNF protein] (PMID 35567572)
- the compound inhibits the reaction [[Streptozocin co-treated with Dietary Fats] results in increased expression of TNF protein] (PMID 34922902)
- the compound inhibits the reaction [Trinitrobenzenesulfonic Acid results in increased expression of TNF protein] (PMID 33522063)

Effects on cell and tissue processes:
- the compound inhibits the reaction [Cadmium Chloride results in decreased acetylcholinesterase activity], in Brain (PMID 27803291)
- the compound analog inhibits the reaction [Carbon Tetrachloride results in increased activation of protein kinase B activity], in Hepatic Stellate Cells (PMID 27818223)
- the compound analog inhibits the reaction [TGFB1 protein results in increased activation of protein kinase B activity], in Hepatic Stellate Cells, Cell Line (PMID 27818223)
- the compound inhibits the reaction [[Streptozocin co-treated with Dietary Fats] affects apoptotic chromosome condensation], in Kidney (PMID 34922902)
- the compound analog results in increased apoptotic process, in Synovial Membrane, Cells, Cultured (PMID 20564462)
- the compound inhibits the reaction [Cadmium Chloride results in decreased ATP hydrolysis activity], in Brain (PMID 27803291)
- the compound analog results in decreased cell population proliferation, in Synovial Membrane, Cells, Cultured (PMID 20564462)
- the compound inhibits the reaction [1,2-Dimethylhydrazine results in decreased cell redox homeostasis], in Colon, Intestinal Mucosa (PMID 35567572)
- the compound inhibits the reaction [[1,2-Dimethylhydrazine results in decreased cell redox homeostasis] which results in decreased abundance of Antioxidants], in Colon, Intestinal Mucosa (PMID 35567572)
- the compound inhibits the reaction [Doxorubicin results in decreased cellular metabolic process], in Myocytes, Cardiac, Cell Line (PMID 37217155)
- the compound inhibits the reaction [[[Streptozocin co-treated with Dietary Fats] affects creatinine metabolic process] which results in increased abundance of Creatinine], in Serum (PMID 34922902)
- the compound inhibits the reaction [[Doxorubicin results in increased detection of oxidative stress] which results in increased abundance of 4-hydroxy-2-nonenal], in Testis (PMID 34933056)
- the compound inhibits the reaction [[Doxorubicin results in increased detection of oxidative stress] which results in increased abundance of 8-Hydroxy-2'-Deoxyguanosine], in Testis (PMID 34933056)
- the compound inhibits the reaction [[[Streptozocin co-treated with Dietary Fats] results in increased detection of oxidative stress] which results in decreased abundance of Glutathione], in Kidney (PMID 34922902)
- the compound inhibits the reaction [[[Streptozocin co-treated with Dietary Fats] results in increased detection of oxidative stress] which results in increased abundance of Thiobarbituric Acid Reactive Substances], in Kidney (PMID 34922902)
- the compound inhibits the reaction [1,2-Dimethylhydrazine results in increased glutathione metabolic process], in Colon, Intestinal Mucosa (PMID 35567572)
- the compound inhibits the reaction [[1,2-Dimethylhydrazine results in increased glutathione metabolic process] which results in decreased abundance of Glutathione], in Colon, Intestinal Mucosa (PMID 35567572)
- the compound inhibits the reaction [[Trinitrobenzenesulfonic Acid affects glutathione metabolic process] which results in decreased abundance of Glutathione], in Colon (PMID 33522063)
- the compound inhibits the reaction [[1,2-Dimethylhydrazine results in increased negative regulation of transferase activity] which results in decreased glutathione transferase activity], in Colon, Intestinal Mucosa (PMID 35567572)
- the compound results in decreased histamine secretion mediated by immunoglobulin, in Basophils, Cell Line, Tumor (PMID 15240993)
- the compound inhibits the reaction [Trinitrobenzenesulfonic Acid results in increased inflammatory response], in Colon (PMID 33522063)
- the compound inhibits the reaction [[Streptozocin co-treated with Dietary Fats] affects leukocyte migration involved in inflammatory response], in Kidney (PMID 34922902)
- ADA protein inhibits the reaction [the compound inhibits the reaction [Epinephrine results in increased lipid catabolic process]], in Adipocytes (PMID 8302948)
- the compound inhibits the reaction [Epinephrine results in increased lipid catabolic process], in Adipocytes (PMID 1384499, 8302948)
- the compound inhibits the reaction [Theophylline results in increased lipid catabolic process], in Adipocytes (PMID 8302948)
- the compound promotes the reaction [INS1 protein inhibits the reaction [Epinephrine results in increased lipid catabolic process]], in Adipocytes (PMID 8302948)
- the compound inhibits the reaction [1,2-Dimethylhydrazine results in increased lipid oxidation], in Colon, Intestinal Mucosa (PMID 35567572)
- the compound inhibits the reaction [[1,2-Dimethylhydrazine results in increased lipid oxidation] which results in increased abundance of Malondialdehyde], in Colon, Intestinal Mucosa (PMID 35567572)
- the compound inhibits the reaction [Cadmium Chloride results in increased lipid oxidation], in Brain (PMID 27803291)
- the compound inhibits the reaction [Cadmium Chloride results in decreased mitochondrial respiratory chain complex I assembly], in Brain, Mitochondria (PMID 27803291)
- the compound inhibits the reaction [[[Streptozocin co-treated with Dietary Fats] affects monoatomic ion homeostasis] which results in decreased abundance of Potassium], in Serum (PMID 34922902)
- the compound inhibits the reaction [[[Streptozocin co-treated with Dietary Fats] affects monoatomic ion homeostasis] which results in decreased abundance of Sodium], in Serum (PMID 34922902)
- the compound inhibits the reaction [1,2-Dimethylhydrazine affects mucus secretion], in Colon, Intestinal Mucosa (PMID 35567572)
- the compound inhibits the reaction [Trinitrobenzenesulfonic Acid results in increased necrotic cell death], in Colon (PMID 33522063)
- the compound inhibits the reaction [Cadmium Chloride results in increased negative regulation of catalase activity], in Brain (PMID 27803291)
- the compound inhibits the reaction [Cadmium Chloride results in increased negative regulation of cytochrome-c oxidase activity], in Brain, Mitochondria (PMID 27803291)
- the compound inhibits the reaction [1,2-Dimethylhydrazine results in increased negative regulation of glutathione peroxidase activity], in Colon, Intestinal Mucosa (PMID 35567572)
- the compound inhibits the reaction [Cadmium Chloride results in increased negative regulation of glutathione peroxidase activity], in Brain (PMID 27803291)
- the compound inhibits the reaction [Cadmium Chloride results in increased negative regulation of succinate dehydrogenase activity], in Brain, Mitochondria (PMID 27803291)
- the compound inhibits the reaction [1,2-Dimethylhydrazine results in increased negative regulation of superoxide dismutase activity], in Colon, Intestinal Mucosa (PMID 35567572)
- the compound inhibits the reaction [Cadmium Chloride results in increased negative regulation of superoxide dismutase activity], in Brain (PMID 27803291)
- the compound inhibits the reaction [1,2-Dimethylhydrazine results in increased negative regulation of transferase activity], in Colon, Intestinal Mucosa (PMID 35567572)
- the compound inhibits the reaction [[Trinitrobenzenesulfonic Acid affects nitric oxide metabolic process] which results in increased abundance of Nitric Oxide], in Colon (PMID 33522063)
- the compound inhibits the reaction [Cadmium Chloride results in decreased peptidase activity], in Brain, Cerebrum (PMID 27803291)
- the compound inhibits the reaction [Hydrogen Peroxide results in increased positive regulation of cell death], in PC12 Cells (PMID 19222219)
- the compound inhibits the reaction [1,2-Dimethylhydrazine results in increased positive regulation of cellular extravasation], in Colon, Intestinal Mucosa, Leukocytes (PMID 35567572)
- the compound inhibits the reaction [1,2-Dimethylhydrazine results in increased positive regulation of cytolysis], in Colon, Goblet Cells (PMID 35567572)
- the compound analog inhibits the reaction [Carbon Tetrachloride results in increased positive regulation of extracellular matrix constituent secretion], in Liver (PMID 27818223)
- the compound analog inhibits the reaction [TGFB1 protein results in increased positive regulation of hepatic stellate cell activation], in Hepatic Stellate Cells, Cell Line (PMID 27818223)
- the compound analog inhibits the reaction [TGFB1 protein results in increased positive regulation of hepatic stellate cell proliferation], in Hepatic Stellate Cells, Cell Line (PMID 27818223)
- the compound analog inhibits the reaction [TGFB1 protein results in decreased positive regulation of mitotic cell cycle], in Hepatic Stellate Cells, Cell Line (PMID 27818223)
- the compound inhibits the reaction [Cadmium Chloride results in increased positive regulation of nitric oxide biosynthetic process], in Brain, Mitochondria (PMID 27803291)
- the compound inhibits the reaction [[Hydrogen Peroxide results in increased reactive oxygen species biosynthetic process] which results in increased abundance of Reactive Oxygen Species], in PC12 Cells (PMID 19222219)
- the compound inhibits the reaction [Cadmium Chloride results in decreased serine-type endopeptidase activity], in Brain, Cerebrum (PMID 27803291)
- the compound inhibits the reaction [Trinitrobenzenesulfonic Acid results in decreased superoxide dismutase activity], in Colon (PMID 33522063)
- the compound inhibits the reaction [[[Streptozocin co-treated with Dietary Fats] affects urea metabolic process] which results in increased abundance of Urea], in Serum (PMID 34922902)

Compound: hesperetin (MeSH C013015)
